One subsystem of OptFlux repository model iSR432, a genome-scale metabolic model of an organism that the file does not name: 4 reactions.

- Phosphate + Thymidine C10H14N2O5 <-> 2-Deoxy-D-ribose 1-phosphate + Thymine C5H6N2O2 in the cytosol. thymidinephosphorylase (EC 2.4.2.4), no gene assigned.
- Cytidine + H+ + H2O -> Ammonium + Uridine in the cytosol. cytidinedeaminase (EC 3.5.4.5), no gene assigned.
- Phosphate + Uridine <-> Alpha-D-Ribose 1-phosphate + Uracil in the cytosol. pyrimidine-nucleosidephosphorylase(uracil) (EC 2.4.2.2), no gene assigned.
- DCMP C9H12N3O7P + H+ + H2O <-> DUMP C9H11N2O8P + Ammonium in the cytosol. dCMPdeaminase (EC 3.5.4.12), no gene assigned.

Subsystem: Pyrimidine Catabolism